Possible Homo sapiens genes, matched automatically to the figure's text: TAM, CD4, H1-7

Caption: Roles of Notch signaling pathway in tumor immune microenvironment. Notch signaling can affect the activity of various immune cells within tumor microenvironment. Notch signaling suppresses PMN-MDSC production and induces MDSC expansion, contributing to tumor immunosuppression. Intriguingly, PMN-MDSCs can elicit Jag/Notch signal transduction pathway in cancer cell. The crosstalk between cancer cells and PMN-MDSCs finally enhances cancer metastasis. Notch signaling play dual roles in regulating T cell-mediated immune responses in cancer. Notch pathway can affect TAM recruitment and polarization. Cancer cells trigger the activation of Notch signaling in endothelial cells, which mediates the education of TAMs by cancer cells. This leads to formation of immunosuppressive microenvironment and impairment of T cell-mediated immunity. Notch activation reduces the intratumoral infiltration of NK cells, while it has opposite effects on Treg frequency and activity. Notch signaling leads to IL-17-driven inflammation via Th17 recruitment. Notch signaling mediates the communication between cancer cells and CAFs. On one hand, activated Notch pathway in CAFs causes compromised antitumor immunity and supports cancer development. On the other hand, increased activity of Notch pathway in CAFs can inhibit cancer progression. Cancer cells attract neutrophils into tumor microenvironment and motivate Notch signaling in recruited neutrophils. Notch-activated neutrophils suppress the cytotoxic activity of CD8+ T cells. Notch signaling fosters DC terminal differentiation and drives antigen cross-presentation to CD8+ T cells. Consequently, Notch-primed DCs retard cancer progression. Notch mutation is associated with a decline in B cell population in tumor microenvironment. Furthermore, Notch activation upregulates immune checkpoints (PD-1 and PD-L1) to blunt adaptive antitumor immunity. MDSC, myeloid-derived suppressor cell; Dlls, Delta-like ligands; PMN-MDSC, polymorphonuclear-myeloid-derived suppressor cell; PD-1, programmed cell death protein-1; PD-L1, programmed cell death protein-ligand 1; DC, dendritic cell; Jags, Jaggeds; CAF, cancer-associated fibroblast; Th17, T helper 17; Treg cell, regulatory T cell; NK cell, natural killer cell; TAMs, tumor-associated macrophages
Paper: Novel insights into Notch signaling in tumor immunity: potential targets for cancer immunotherapy. Man Wang, et al. Front Immunol. 2024;15(NA). PMC10912471, F2
Pathway figure: Notch signaling pathway in tumor immune microenvironment
